Gravity-regulated cellular processes
Dynamic gene expression response to altered gravity in human T cells. Cora S. Thiel, et al. Sci Rep. 2017;7:5204. PMC5507981, Figure 13

Hypothetical model of gravity-regulated cellular processes. Cellular processes and pathway components that were shown to be altered in microgravity and hypergravity during parabolic flight (numbers in squares) and sounding rocket flight (numbers in circles). The numbers represent the differentially expressed transcripts at their respective localization within the cell labeled with their participation in cellular processes. 1: MOB1B, MOB Kinase Activator 1B; 2: LOC644172, Mitogen-Activated Protein Kinase 8 Interacting Protein 1 Pseudogene; 3: KPNB1, Karyopherin Subunit Beta 1; 4: GTF3C6, General Transcription Factor IIIC Subunit 6; KLF12, Kruppel Like Factor 12; 5: MPHOSPH6, M-Phase Phosphoprotein 6; 6: CKS2, CDC28 Protein Kinase Regulatory Subunit 2; 7: ANP32C, Acidic Nuclear Phosphoprotein 32 Family Member C; ANP32D, Acidic Nuclear Phosphoprotein 32 Family Member D; 8: RNU5D-1, RNA U5D Small Nuclear 1; SNORD63, Small Nucleolar RNA C/D Box 63; AC083843.1; LOC732360; 9: OR12D3, Olfactory Receptor Family 12 Subfamily D Member 3.

Candidate Homo sapiens genes, from OCR of the figure and alias matching: WNT6, WNT8B, WNT5A, WNT7B, WNT3, WNT1, WNT5B, WNT2, WNT4, WNT10B, WNT8A, WNT3A, WNT10A, WNT9A, WNT7A, WNT2B, WNT9B, WNT11, WNT16, NMUR1
